2,5-Diamino-6-(5'-phosphoribosylamino)-4-pyrimidineone (cpd00957) in ModelSEED biochemistry

formula C9H14N5O8P, charge -2, mass 352.0; SMILES Nc1nc(N[C@@H]2O[C@H](COP(=O)([O-])[O-])[C@@H](O)[C@H]2O)c(N)c(=O)[nH]1; InChIKey OCLCLRXKNJCOJD-UMMCILCDSA-L

Synonyms: 1-deoxy-1-[(2,5-diamino-6-hydroxypyrimidin-3-yl)amino]-beta-D-ribofuranose 5-phosphate; 2,5-Diamino-6-(1-D-ribosylamino)pyrimidin-4(3H)-one 5'-phosphate; 2,5-Diamino-6-(5-phospho-D-ribosylamino)pyrimidin-4(3H)-one; 2,5-Diamino-6-(ribosylamino)-4-(3H)-pyrimidinone 5'-phosphate; 2,5-Diamino-6-hydroxy-4-(5'-phosphoribosylamino)-pyrimidine; 2,5-diamino-6-(1-D-ribosylamino)pyrimidin-4(3H)-one 5'-monophosphate(2-); 2,5-diamino-6-(1-D-ribosylamino)pyrimidin-4(3H)-one 5'-phosphate; 2,5-diamino-6-(5-phospho-D-ribosylamino)pyrimidin-4(3H)-one

KEGG C01304; MetaCyc DIAMINO-OH-PHOSPHORIBOSYLAMINO-PYR; ChEBI 58614, 59545; BiGG 25dhpp, 25drapp

Formed in:
- 3 H2O + GTP => PPi + Formate + 2 H+ + 2,5-Diamino-6-(5'-phosphoribosylamino)-4-pyrimidineone (rxn00300, EC 3.5.4.25)
- H2O + triaminopyrimidine triphosphate <=> PPi + H+ + 2,5-Diamino-6-(5'-phosphoribosylamino)-4-pyrimidineone (rxn10606)
- H2O + 2-Amino-5-formylamino-6-(5-phosphoribosylamino)pyrimidin-4(3H)-one <=> Formate + H+ + 2,5-Diamino-6-(5'-phosphoribosylamino)-4-pyrimidineone (rxn16215, EC 3.5.1.102)
- 2,5-diamino-6-ribitylamino-4(3H)-pyrimidinone 5'-phosphate + NAD-P-OR-NOP <=> H+ + 2,5-Diamino-6-(5'-phosphoribosylamino)-4-pyrimidineone + NADH-P-OR-NOP (rxn20829, EC 1.1.1.302)
- GTP => PPi + Formate + 2,5-Diamino-6-(5'-phosphoribosylamino)-4-pyrimidineone (rxn30691)
- 4 H2O + GTP => 2 Phosphate + Formate + 3 H+ + 2,5-Diamino-6-(5'-phosphoribosylamino)-4-pyrimidineone (rxn49565)
Consumed in:
- H2O + H+ + 2,5-Diamino-6-(5'-phosphoribosylamino)-4-pyrimidineone => NH3 + 5-Amino-6--5-phosphoribosylaminouracil (rxn02475, EC 3.5.4.26)
- NADH + H+ + 2,5-Diamino-6-(5'-phosphoribosylamino)-4-pyrimidineone <=> NAD + 2,5-diamino-6-ribitylamino-4(3H)-pyrimidinone 5'-phosphate (rxn10504, EC 1.1.1.302)
- NADPH + H+ + 2,5-Diamino-6-(5'-phosphoribosylamino)-4-pyrimidineone <=> NADP + 2,5-diamino-6-ribitylamino-4(3H)-pyrimidinone 5'-phosphate (rxn10505, EC 1.1.1.302)
- 2,5-Diamino-6-(5'-phosphoribosylamino)-4-pyrimidineone => H2O + Dihydroneopterin phosphate (rxn47790, EC 4.2.1.160)
- H2O + 2,5-Diamino-6-(5'-phosphoribosylamino)-4-pyrimidineone <=> ribose-5-phosphate + 2,5,6-triamino-4-hydroxypyrimidine (rxn49548)